Organism: Homo sapiens
Category: Protein Pathway / Gene Regulatory; Kinase Signaling

Description:
The nuclear entry of clock gene products is required to establish the negative feed back loop- a key step in proper circadian rhythm. Heterodimerization of clock proteins PER and CRY is required for translocation to the nucleus. Nuclear entry of PER can be regulated by mammalian casein kinase I (CK1). Once in the nucleus, PER and CRY proteins appear to differentially inhibit the transactivation by CLOCK/BMAL1. Proteins like REV-ERBa and DEC also regulate the transcriptional activation by CLOCK/BMAL1. In addition, CRY, PER, and BMAL1-CLOCK play bidirectional roles in transcription resulting in interactivating feedback loops. The expression of BMAL1 and CLOCK can be upregulated by CRY and PER. Such loops are believed to be important in the stability and persistence of circadian rhythm.

Reactions and transport:
1. Transport: Period circadian protein homolog 1 (Homo sapiens)_Cryptochrome-1 (Homo sapiens) (PER1, CRY1) [Nucleus] => Period circadian protein homolog 1 (Homo sapiens)_Cryptochrome-1 (Homo sapiens) (PER1, CRY1) [Cytoplasm]

Regulation:
[Casein kinase I isoform epsilon:Phosphate] activates (+) [Period circadian protein homolog 1:Phosphate]
[Period circadian protein homolog 1:Cryptochrome-1] activates (+) [Period circadian protein homolog 1:Phosphate]
BMAL1/CLOCK complex activates (+) BMAL1/CLOCK complex
[Period circadian protein homolog 1:Cryptochrome-1] inhibits (-) BMAL1/CLOCK complex (CLOCK, NPR1)

Proteins:
Atrial natriuretic peptide receptor 1 (NPR1, P16066); Circadian locomoter output cycles protein kaput (CLOCK, O15516); Period circadian protein homolog 1 (PER1, O15534); Cryptochrome-1 (CRY1, Q16526); Casein kinase I isoform epsilon (CSNK1E, P49674)

Metabolites:
Phosphate

References:
PMID 27884645, PMID 17971899, PMID 14750904, PMID 9323128, PMID 9333243, PMID 10531061, PMID 28388406, PMID 8909283, PMID 7797465, PMID 15070676, PMID 15461802, PMID 2569967, PMID 9618281, PMID 16710414, PMID 10198158

Pathway: Circadian Rhythms (SMP0090831, PW091851)